A KEGG ortholog group

Pathways:
  Viral carcinogenesis (map05203)

Functional classification:
  KEGG Orthology (KO) > Brite Hierarchies > Protein families: metabolism > Peptidases and inhibitors
  Enzymes > 3. Hydrolases > 3.4  Acting on peptide bonds (peptidases) > 3.4.21  Serine endopeptidases > 3.4.21.106  this ortholog
  Peptidases and inhibitors > Serine peptidases > Family S1: chymotrypsin family

Name of this ortholog: hepsin
KEGG ortholog K08665
Symbol: HPN
EC: 3.4.21.106

Genes in model organisms:
  Homo sapiens (human): HPN
  Mus musculus (house mouse): Hpn
  Rattus norvegicus (rat): Hpn
  Danio rerio (zebrafish): hpn

References:
  Vu TK et al. Identification and cloning of the membrane-associated serine protease, hepsin, from mouse preimplantation embryos. J Biol Chem 272:31315-20 (1997) PMID:9395459
